microRNA: hsa-miR-3617-3p
Species: Homo sapiens
Database: miRTarBase
Content: experimentally tested microRNA to target interactions; genes are those of the organism named

Weak evidence from HITS-CLIP, PMID 19536157 (3):
MRPL41 NR4A2 TMED9

Weak evidence from HITS-CLIP, PMID 23313552 (1):
- GDPD5 (glycerophosphodiester phosphodiesterase domain containing 5)

Weak evidence from HITS-CLIP, PMID 23824327 (8):
- WRN (WRN RecQ like helicase)
- MICA (MHC class I polypeptide-related sequence A)
- ANKRD28 (ankyrin repeat domain 28)
- CTSV (cathepsin V)
- TLCD4 (TLC domain containing 4)
- GK5 (glycerol kinase 5)
- NUP42 (nucleoporin 42)
- C1orf210 (chromosome 1 open reading frame 210)

Weak evidence from HITS-CLIP, PMID 27418678 (1):
SEMA6D

Weak evidence from PAR-CLIP, PMID 20371350 (1):
- IGF1R (insulin like growth factor 1 receptor)

Weak evidence from PAR-CLIP, PMID 21572407 (7):
- DUSP3 (dual specificity phosphatase 3)
- ENTPD1 (ectonucleoside triphosphate diphosphohydrolase 1)
- HIGD1A (HIG1 hypoxia inducible domain family member 1A)
- LIN7C (lin-7 cell polarity scaffold C)
- NPTN (neuroplastin)
- PHLPP2 (PH domain and leucine rich repeat protein phosphatase 2)
- PIP4K2C (phosphatidylinositol-5-phosphate 4-kinase type 2 gamma)

Weak evidence from PAR-CLIP, PMID 22012620 (3):
CHMP3, RNF103-CHMP3, UBA6

Weak evidence from PAR-CLIP, PMID 22100165 (5):
PCBD2, ERP44, CYRIB, TNFSF15, CPEB4

Weak evidence from PAR-CLIP, PMID 23446348 (4):
- ATP13A3 (ATPase 13A3)
- DEK (DEK proto-oncogene)
- KLHL15 (kelch like family member 15)
- SH3GLB1 (SH3 domain containing GRB2 like, endophilin B1)

Weak evidence from PAR-CLIP, PMID 23592263 (9):
BACC1, KIAA0930, MTHFD2, NAA40, PEDS1, PEDS1-UBE2V1, TRAM2, UBE2V1, URM1

Weak evidence from PAR-CLIP, PMID 24398324 (1):
IGSF3

Weak evidence from PAR-CLIP, PMID 26701625 (7):
STK10 CBX6 CLEC2D PHACTR4 MED16 VPS52 VASP

Weak evidence from PAR-CLIP, PMID 27292025 (2):
CDK12, SCARF1
